# Ribosome
Organism: Homo sapiens
Source: Wang, location

Members (9):
1. ACE, EEF1A2, EEF2, EEF2K, EIF1AX, EIF2S2, EIF3J, EIF4G2, SRP54